Important roles of SFKs in G protein-coupled receptor-induced platelet activation
The Src Family Kinases and Protein Kinase C Synergize to Mediate Gq-dependent Platelet Activation. Binggang Xiang, et al. J Biol Chem. 2012 Nov 30;287(49):41277-41287. PMC3510826, FIGURE 8

Important roles of SFKs in G protein-coupled receptor-induced platelet activation. Although the Gipathway induces SFK activation by a direct interaction, Gq coupling receptors such as PAR1 and PAR4 induce SFK activation downstream from the PLCβ/Ca2+signaling. SFKs play important roles in Gi- and Gq-dependent activation of the PI3K/Akt pathway, TXA2synthesis, platelet secretion, and activation. The Ca2+/SFKs/PI3K pathway, together with the DAG/PKC pathway, mediates Gq-dependent platelet activation.

Automatic matches of the figure's words to Homo sapiens gene names (unchecked): RHOA, C2, RAP1B
